bilirubin-bisglucuronoside (cpd40016) in ModelSEED biochemistry

formula C45H50N4O18, charge -2; SMILES C=CC1=C(C)/C(=C\c2[nH]c(Cc3[nH]c(/C=C4/NC(=O)C(C)=C4C=C)c(C)c3CCC(=O)O[C@@H]3O[C@H](C(=O)[O-])[C@@H](O)[C@H](O)[C@H]3O)c(CCC(=O)O[C@@H]3O[C@H](C(=O)[O-])[C@@H](O)[C@H](O)[C@H]3O)c2C)NC1=O; InChIKey SCJLWMXOOYZBTH-SDXZDYKGSA-L

Synonyms: 1,1'-di-O-{3,3'-[8-(carboxyethyl)-2,17-diethenyl-2,7,13,18-tetramethyl-1,19-dioxo-21,24-dihydrobila-4,15-diene-8,12-diyl]dipropanoyl}bis(beta-D-glucopyranuronate)

ChEBI 58471

Formed in:
- 2 bilirubin-glucuronoside <=> Bilirubin + bilirubin-bisglucuronoside (rxn49103)
- H2O [inside] + ATP [inside] + bilirubin-bisglucuronoside [inside] => ADP [inside] + Phosphate [inside] + H+ [inside] + bilirubin-bisglucuronoside [outside] (rxn56043)